Caption: A schematic diagram illustrates important roles of NKCC-1 and NHE-1 in regulation of cancer cell survival and migration/invasion. In response to stimuli, WNKs/OSR1 are major upstream regulators of NKCC1, while ERK 1/2 and p38 MAPK signaling pathway is involved in activation of NHE-1. NKCC-1 and NHE-1 mediate regulatory volume increase (RVI) to against apoptosis and promote cell survival. Direct interaction between ERM-NKCC-1 or ERM-NHE-1 contributes to cytoskeletal rearrangement which affects cell migration. Activation of NHE-1 not only leads to cytosolic alkalinization and inhibits apoptosis, but also increases cell migration/invasion by mediating extracellular acidification and stimulating release of MMPs.
Paper: Ion transporters in brain tumors. Damin Cong, et al. Curr Med Chem. ;22(10):1171-1181. PMC4363268, Figure 2
Pathway figure: Ion transporters in brain tumors
